Curated chemical-gene interactions, Comparative Toxicogenomics Database
Organism: organism not stated

Interactions in context:
- SLC5A1 protein binds to the compound analog (PMID 15323554)

Compound: Glucosides (MeSH D005960)
